Plekha3, pleckstrin homology domain-containing, family A (phosphoinositide binding specific) member 3 (Macaca mulatta)

Lipid-related gene in the LIPID MAPS Proteome Database (LMP013133). Gene ID 295674. UniProt Q5XIC5.

Alternate names: pleckstrin homology domain-containing family A member 3;
Map Location: 3q23